Module: Photorespiration
KEGG module M00532
Class: Pathway modules > Carbohydrate metabolism > Other carbohydrate metabolism

## Reaction steps
1. D-Ribulose 1,5-bisphosphate => 2-Phosphoglycolate + 3-Phospho-D-glycerate. D-Ribulose 1,5-bisphosphate + Oxygen <=> 3-Phospho-D-glycerate + 2-Phosphoglycolate (R03140, EC 4.1.1.39); catalysed by ribulose-bisphosphate carboxylase large chain (rbcL, cbbL, K01601), ribulose-bisphosphate carboxylase small chain (rbcS, cbbS, K01602). Genes: Arabidopsis rbcL, RBCS1A, RBCS3B, RBCS2B, RBCS1B.
2. 2-Phosphoglycolate => Glycolate. 2-Phosphoglycolate + H2O <=> Glycolate + Orthophosphate (R01334, EC 3.1.3.18); catalysed by phosphoglycolate phosphatase (PGP, PGLP, K19269). Genes: human PGP; Arabidopsis PGLP1, AT5G36790, PGLP2.
3. Glycolate + Oxygen => Glyoxylate + Hydrogen peroxide. Glycolate + Oxygen <=> Glyoxylate + Hydrogen peroxide (R00475, EC 1.1.3.15); catalysed by (S)-2-hydroxy-acid oxidase (HAO, K11517). Genes: human HAO2, HAO1; Arabidopsis HAOX1, HAOX2, GOX2, GOX1, GOX3.
4. Hydrogen peroxide => Oxygen. 2 Hydrogen peroxide <=> Oxygen + 2 H2O (R00009, EC 1.11.1.21, 1.11.1.6); catalysed by catalase (katE, CAT, K03781). Genes: human CAT; budding yeast CTA1, CTT1; Arabidopsis CAT3, CAT1, CAT2; E. coli katE.
5. From the product of step 3: Glyoxylate + L-Glutamate => 2-Oxoglutarate + Glycine. Glycine + 2-Oxoglutarate <=> Glyoxylate + L-Glutamate (R00372, EC 2.6.1.4, 2.6.1.44, 2.6.1.-); catalysed by alanine-glyoxylate transaminase / (R)-3-amino-2-methylpropionate-pyruvate transaminase (AGXT2, K00827), alanine-glyoxylate transaminase / serine-glyoxylate transaminase / serine-pyruvate transaminase (AGXT, K00830), glutamate--glyoxylate aminotransferase (GGAT, K14272). Genes: human AGXT2, AGXT; budding yeast AGX1; Arabidopsis AGT3, PYD4, AGT2, AGT, GGT1, AOAT2.
* Alternative to step 5: Glyoxylate => Glycine. L-Alanine + Glyoxylate <=> Pyruvate + Glycine (R00369, EC 2.6.1.44, 2.6.1.-); catalysed by alanine-glyoxylate transaminase / (R)-3-amino-2-methylpropionate-pyruvate transaminase (AGXT2, K00827), alanine-glyoxylate transaminase / serine-glyoxylate transaminase / serine-pyruvate transaminase (AGXT, K00830), glutamate--glyoxylate aminotransferase (GGAT, K14272). Genes: human AGXT2, AGXT; budding yeast AGX1; Arabidopsis AGT3, PYD4, AGT2, AGT, GGT1, AOAT2.
6. Glycine => L-Serine. 5,10-Methylenetetrahydrofolate + Glycine + H2O <=> Tetrahydrofolate + L-Serine (R00945, EC 2.1.2.1); catalysed by glycine hydroxymethyltransferase (glyA, SHMT, K00600). Genes: human SHMT1, SHMT2; budding yeast SHM1, SHM2; Arabidopsis SHM6, SHM7, EDA36, SHM4, SHM3, SHM1, SHM2; E. coli glyA.
7. L-Serine + Glyoxylate => Hydroxypyruvate + Glycine. L-Serine + Glyoxylate <=> Hydroxypyruvate + Glycine (R00588, EC 2.6.1.45); catalysed by alanine-glyoxylate transaminase / serine-glyoxylate transaminase / serine-pyruvate transaminase (AGXT, K00830). Genes: human AGXT; budding yeast AGX1; Arabidopsis AGT.
8. Hydroxypyruvate => D-Glycerate. D-Glycerate + NAD+ <=> Hydroxypyruvate + NADH + H+ (R01388, EC 1.1.1.26, 1.1.1.29, 1.1.1.81); catalysed by glycerate dehydrogenase (HPR1, K15893), glyoxylate/hydroxypyruvate reductase (HPR2_3, K15919). Genes: Arabidopsis HPR, HPR3, AT1G79870. Alternatively: D-Glycerate + NADP+ <=> Hydroxypyruvate + NADPH + H+ (R01392, EC 1.1.1.79, 1.1.1.81); catalysed by glyoxylate/hydroxypyruvate reductase (HPR2_3, K15919). Genes: Arabidopsis HPR3, AT1G79870.
9. D-Glycerate => 3-Phospho-D-glycerate. ATP + D-Glycerate <=> ADP + 3-Phospho-D-glycerate (R01514, EC 2.7.1.31); catalysed by D-glycerate 3-kinase (GLYK, K15918). Genes: budding yeast TDA10; Arabidopsis AT1G80380.
10. From the product of step 7: Glycine => Ammonia. Glycine + Tetrahydrofolate + NAD+ <=> 5,10-Methylenetetrahydrofolate + Ammonia + CO2 + NADH + H+ (R01221, EC 1.4.1.27); catalysed by glycine cleavage system P protein (glycine dehydrogenase) (GLDC, gcvP, K00281), dihydrolipoyl dehydrogenase (DLD, lpd, K00382), glycine cleavage system T protein (aminomethyltransferase) (gcvT, AMT, K00605), glycine cleavage system H protein (gcvH, GCSH, K02437). Genes: human GLDC, DLD, AMT, 124908081, GCSH; budding yeast GCV2, LPD1, GCV1, GCV3; Arabidopsis GLDP2, GLDP1, mtLPD1, LPD1, mtLPD2, AT4G16155, AT1G11860, AT1G32470, AT2G35120, GDCH; E. coli gcvP, lpd, gcvT, gcvH.

## Required orthologs, block by block
1. complex of ribulose-bisphosphate carboxylase large chain (rbcL, cbbL, K01601) + optionally ribulose-bisphosphate carboxylase small chain (rbcS, cbbS, K01602)
2. phosphoglycolate phosphatase (PGP, PGLP, K19269)
3. (S)-2-hydroxy-acid oxidase (HAO, K11517)
4. catalase (katE, CAT, K03781)
5. glutamate--glyoxylate aminotransferase (GGAT, K14272) or alanine-glyoxylate transaminase / serine-glyoxylate transaminase / serine-pyruvate transaminase (AGXT, K00830) or alanine-glyoxylate transaminase / (R)-3-amino-2-methylpropionate-pyruvate transaminase (AGXT2, K00827)
6. glycine hydroxymethyltransferase (glyA, SHMT, K00600)
7. alanine-glyoxylate transaminase / serine-glyoxylate transaminase / serine-pyruvate transaminase (AGXT, K00830)
8. glycerate dehydrogenase (HPR1, K15893) or glyoxylate/hydroxypyruvate reductase (HPR2_3, K15919)
9. D-glycerate 3-kinase (GLYK, K15918)
10. complex of glycine cleavage system P protein (glycine dehydrogenase) (GLDC, gcvP, K00281) + glycine cleavage system T protein (aminomethyltransferase) (gcvT, AMT, K00605) + dihydrolipoyl dehydrogenase (DLD, lpd, K00382) + glycine cleavage system H protein (gcvH, GCSH, K02437)

## Logical definition
(K01601-K01602) K19269 K11517 K03781 (K14272,K00830,K00827) K00600 K00830 (K15893,K15919) K15918 K00281+K00605+K00382+K02437

## Pathways
* Glyoxylate and dicarboxylate metabolism (map00630)
* Metabolic pathways (map01100)
* Biosynthesis of secondary metabolites (map01110)
* Carbon metabolism (map01200)

## References
* Foyer CH et al. Photorespiratory metabolism: genes, mutants, energetics, and redox signaling. Annu Rev Plant Biol 60:455-84 (2009) doi:10.1146/annurev.arplant.043008.091948
